Benzo(a)pyrene
Xenopus laevis, Comparative Toxicogenomics Database, MeSH D001564

Benzo(a)pyrene results in increased expression of mRNA:
- HSP70, IL1B (PMID 22035922)
- VTGA2.L (PMID 11979591)

Benzo(a)pyrene results in increased expression of protein:
- CYP1A1 (PMID 12657491)
